Genome-scale metabolic model of Staphylococcus epidermidis ATCC 12228 (BioModels MODEL2012220002): sep00190
Organism: Staphylococcus epidermidis ATCC 12228
10 reactions and 18 genes.

1. Cytochrome oxidase bd (ubiquinol-8: 2 protons) (CYTBD)
   2 H+ [cytosol] + 0.5 O2 [cytosol] + Ubiquinol-8 [cytosol] => H2O [cytosol] + Ubiquinone-8 [cytosol] + 2 H+ [extracellular space]
   Genes: NP_764311.1 and NP_764312.1 and NP_764313.1 and NP_764314.1 and NP_764339.1 and NP_764340.1
   MetaNetX MNXR97031, MNXR55177

2. NADH dehydrogenase (menaquinone-8 & 0 protons) (NADH10)
   H+ + Menaquinone 8 + Nicotinamide adenine dinucleotide - reduced => Menaquinol 8 + Nicotinamide adenine dinucleotide  (cytosol)
   Genes: NP_763952.1 and NP_764187.1 and NP_764190.1 and NP_764201.1 and NP_765654.1 and NP_765888.1
   Rhea 29243, 29244; MetaNetX MNXR101863, MNXR83428

3. NADH dehydrogenase (ubiquinone-8 ) (NADH5)
   H+ + Nicotinamide adenine dinucleotide - reduced + Ubiquinone-8 => Nicotinamide adenine dinucleotide + Ubiquinol-8  (cytosol)
   Genes: NP_763952.1 and NP_764187.1 and NP_764190.1 and NP_764201.1 and NP_765654.1 and NP_765888.1
   Rhea 29107, 29108; MetaNetX MNXR101872, MNXR83430

4. NADH dehydrogenase (ubiquinone-8 & 3.5 protons) (NADH6), EC 1.6.5.3
   4.5 H+ [cytosol] + Nicotinamide adenine dinucleotide - reduced [cytosol] + Ubiquinone-8 [cytosol] => Nicotinamide adenine dinucleotide [cytosol] + Ubiquinol-8 [cytosol] + 3.5 H+ [extracellular space]
   Genes: NP_763952.1 and NP_764187.1 and NP_764190.1 and NP_764201.1 and NP_765654.1 and NP_765888.1
   MetaNetX MNXR101873, MNXR83431

5. NADH dehydrogenase (menaquinone-8 & 2 protons) (NADH7), EC 1.6.5.3
   3 H+ [cytosol] + Menaquinone 8 [cytosol] + Nicotinamide adenine dinucleotide - reduced [cytosol] => Menaquinol 8 [cytosol] + Nicotinamide adenine dinucleotide [cytosol] + 2 H+ [extracellular space]
   Genes: NP_763952.1 and NP_764187.1 and NP_764190.1 and NP_764201.1 and NP_765654.1 and NP_765888.1
   MetaNetX MNXR101874, MNXR69516

6. NADH dehydrogenase (demethylmenaquinone-8 & 2.8 protons) (NADH8), EC 1.6.5.3
   2-Demethylmenaquinone 8 [cytosol] + 3.8 H+ [cytosol] + Nicotinamide adenine dinucleotide - reduced [cytosol] => 2-Demethylmenaquinol 8 [cytosol] + Nicotinamide adenine dinucleotide [cytosol] + 2.8 H+ [extracellular space]
   Genes: NP_763952.1 and NP_764187.1 and NP_764190.1 and NP_764201.1 and NP_765654.1 and NP_765888.1
   MetaNetX MNXR101875, MNXR69517

7. NADH dehydrogenase (demethylmenaquinone-8 & 0 protons) (NADH9)
   2-Demethylmenaquinone 8 + H+ + Nicotinamide adenine dinucleotide - reduced => 2-Demethylmenaquinol 8 + Nicotinamide adenine dinucleotide  (cytosol)
   Genes: NP_763952.1 and NP_764187.1 and NP_764190.1 and NP_764201.1 and NP_765654.1 and NP_765888.1
   Rhea 30507, 30508; MetaNetX MNXR101876, MNXR26765

8. Inorganic diphosphatase (PPA), EC 3.6.1.1
   H2O + Diphosphate => H+ + 2 Phosphate  (cytosol)
   Genes: NP_764935.1 or NP_765157.1 or NP_765588.1
   Rhea 24576, 24577; KEGG R00004; MetaNetX MNXR100808, MNXR4373

9. Succinate dehydrogenase (SUCD1), EC 1.3.5.1
   Flavin adenine dinucleotide oxidized + Succinate <=> Flavin adenine dinucleotide reduced + Fumarate  (cytosol)
   Genes: NP_764395.1 and NP_764396.1 and NP_764397.1
   Rhea 30343, 30344; KEGG R00408; MetaNetX MNXR99636, MNXR82874

10. Succinate dehyrdogenase (SUCD4)
   Flavin adenine dinucleotide reduced + Ubiquinone-8 => Flavin adenine dinucleotide oxidized + Ubiquinol-8  (cytosol)
   Genes: NP_764395.1 and NP_764396.1 and NP_764397.1
   MetaNetX MNXR104630, MNXR84240